Organism: Roseiflexus sp. RS-1
Source: RegPrecise 3
Regulator type: RNA regulatory element
Size: 1 genes in 1 operons
Method: comparative genomics reconstruction; positions are relative to the first gene's start codon

Regulated operons:
Operon ileS
  Element: CAAAGGCTGTGACGG... at -302 (score 86.8)
  ileS (RoseRS_0727): Isoleucyl-tRNA synthetase (EC 6.1.1.5)

Regulon: T-box(Ile) regulon
Biological process: Amino acid metabolism
Effector: Ile-tRNA
Regulator family: RF00230
Regulog: T-box(Ile) - Chloroflexia
